Organism: Homo sapiens
Category: Metabolite Pathway / Drug Action

## Description
Efavirenz is a non-nucleoside reverse transcriptase inhibitor used to treat HIV infection or prevent the spread of HIV. When HIV infects a cell, the virus first binds and fuses with the cell, releasing its nucleocapsid containing its RNA and reverse transcriptase into the cytosol of the cell. The reverse transcriptase converts the viral RNA into viral DNA in the cytosol. The viral DNA goes to the nucleus through the nuclear pore complex where it undergoes the process of transcription. The new viral RNA formed from transcription is transported back to the cytosol through the nuclear pore complex and translation occurs to produce viral proteins. These viral proteins are assembled and new HIV viruses bud from the cell. Abacavir enters the cell and inhibits the activity of HIV-1 reverse transcriptase by binding to a non-catalytic site of the enzyme in a reversible and non-competitive manner. This prevents the formation of viral DNA and therefore, less viral proteins are produced, leading to a reduction in new viruses being formed. NNRTIs as a drug class are commonly associated with central nervous system (CNS) effects. These effects include impaired concentration, vivid or abnormal dreams, insomnia, suicidal ideation, nausea, and vomiting.

## Proteins
Nuclear pore complex protein Nup98-Nup96 (NUP98, P52948)

## Compounds and other labels in the diagram
Efavirenz; Protein; Reverse Transcriptase

## References
PMID 10922953, PMID 31194456, PMID 10344069

Pathway: Efavirenz Anti-Viral Action Pathway (SMP0124983)